Lysophosphatidylcholine acyltransferase (TAZ1, YPR140W, UniProt Q06510); also called 1-acylglycerophosphocholine O-acyltransferase, Tafazzin homolog, lyso-PC acyltransferase

Organism: Saccharomyces cerevisiae S288C
EC: 2.3.1.-
Location: Mitochondrion outer membrane; Single-pass membrane protein; Intermembrane side (Potential)
General function: Involved in acyltransferase activity
Specific function: Acyltransferase which mediates the conversion of 1-acyl- sn-glycero-3-phosphocholine (LPC) into phosphatidylcholine (PC). Displays a broad LPC fatty acyl chain substrate specificity utilizing LPC molecules ranging in length from C-10 to C-20. Does not utilize other lysolipids than LPC as acceptor. Also shows acyl-CoA-independent acyltransferase activity. Required for normal phospholipid content of mitochondrial membranes. Involved in the remodeling of the acyl groups of cardiolipin in the mitochondrial inner membrane, which affects the assembly and stability of respiratory chain complex IV and its supercomplex forms

Reactions
DG + PC => TG + LysoPC
1-O-acylglycerophosphocholine + fatty acid <=> phosphatidylcholine + water

Pathways
Glycerophospholipid metabolism (PW002493); Triacylglycerol biosynthesis through mitochondria (PW007513); Glycerophospholipid metabolism (ec00564)

Metabolites
Coenzyme A; water

Gene Ontology
Function: transferase activity, transferring acyl groups; transferase activity, transferring acyl groups other than amino-acyl groups; acyltransferase activity; catalytic activity; transferase activity
Process: metabolic process

References
PMID 9169875, PMID 17322287, PMID 9930410, PMID 14562095, PMID 14562106, PMID 14576278, PMID 14651618, PMID 15588229, PMID 16135531